Pathway figure: F igure  1.—
Paper: Identification of Receptor-Tyrosine-Kinase-Signaling Target Genes Reveals Receptor-Specific Activities and Pathway Branchpoints During Drosophila Development. John R. Leatherbarrow, et al. Genetics. 2009 Apr;181(4):1335-1345. PMC2666503, F1
Text mining of the figure suggests these Drosophila melanogaster genes: Sos, ras, Raf, pnt
Text mining of the figure suggests these Homo sapiens genes: FRS2, GAB1, GRB2

Caption: Common RTK-signaling pathways. The three major downstream signaling pathways common to most RTKs are shown along with some of the main proteins through which they function. Shaded boxes highlight the factors used in our study. This figure is adapted from .
